hsa-miR-8065
Homo sapiens, miRTarBase

Content: experimentally tested microRNA to target interactions; genes are those of the organism named

Weak evidence from HITS-CLIP, PMID 22927820 (1):
- PKD1 (polycystin 1, transient receptor potential channel interacting)

Weak evidence from HITS-CLIP, PMID 23313552 (4):
- NDUFS3 (NADH:ubiquinone oxidoreductase core subunit S3)
- CHTOP (chromatin target of PRMT1)
- HEXIM1 (HEXIM P-TEFb complex subunit 1)
- SFT2D2 (SFT2 domain containing 2)

Weak evidence from HITS-CLIP, PMID 23824327 (2):
- SLC22A6 (solute carrier family 22 member 6)
- SRPX2 (sushi repeat containing protein X-linked 2)

Weak evidence from HITS-CLIP, PMID 27418678 (1):
TRARG1

Weak evidence from PAR-CLIP, PMID 20371350 (4):
- CHORDC1 (cysteine and histidine rich domain containing 1)
- E2F3 (E2F transcription factor 3)
- TUBB2A (tubulin beta 2A class IIa)
- HRH2 (histamine receptor H2)

Weak evidence from PAR-CLIP, PMID 21572407 (9):
EIF5A, EIF5AL1, TSPYL1, MXD1, C2orf69, SMARCE1, NUCLEOLIN, PRR3, PRORP

Weak evidence from PAR-CLIP, PMID 22012620 (3):
- DLC1 (DLC1 Rho GTPase activating protein)
- PTAR1 (protein prenyltransferase alpha subunit repeat containing 1)
- SPC25 (SPC25 component of NDC80 kinetochore complex)

Weak evidence from PAR-CLIP, PMID 22100165 (3):
OR2D2, SCML4, SELENOF

Weak evidence from PAR-CLIP, PMID 23446348 (5):
- BUB3 (BUB3 mitotic checkpoint protein)
- ENO4 (enolase 4)
- PRDM2 (PR/SET domain 2)
- SETD5 (SET domain containing 5)
- ZNF781 (zinc finger protein 781 (pseudogene))

Weak evidence from PAR-CLIP, PMID 23592263 (11):
- TAOK1 (TAO kinase 1)
- KLHDC8B (kelch domain containing 8B)
- VSIG2 (V-set and immunoglobulin domain containing 2)
- VPS4A (vacuolar protein sorting 4 homolog A)
- EIF1AX (eukaryotic translation initiation factor 1A X-linked)
- BLOC1S2 (biogenesis of lysosomal organelles complex 1 subunit 2)
- ZC3HAV1L (ZC3HAV1 like)
- REEP5 (receptor accessory protein 5)
- RAB5B (RAB5B, member RAS oncogene family)
- CLNS1A (chloride nucleotide-sensitive channel 1A)
- VCL (vinculin)

Weak evidence from PAR-CLIP, PMID 24398324 (2):
PLCG2, BTG2

Weak evidence from PAR-CLIP, PMID 26701625 (17):
DAB2IP, EREG, MCL1, KIAA1143, SPATA2, TJAP1, CHP1, AMOTL2, TMEM201, HDGF, MIDN, KHNYN, BZW1, FBRS, NCEH1, MSN, MAPK8IP3

Weak evidence from PAR-CLIP, PMID 27292025 (2):
- ZSCAN2 (zinc finger and SCAN domain containing 2)
- PHB2 (prohibitin 2)
